2,2,5,7,8-pentamethyl-1-hydroxychroman
Homo sapiens, Comparative Toxicogenomics Database, MeSH C029141

2,2,5,7,8-pentamethyl-1-hydroxychroman results in increased expression of mRNA:
- CYP1A2, CYP2B6, CYP3A4 (PMID 19135037)
